Relations of Homo sapiens MOCS1 in Comparative Toxicogenomics Database, through Pathway Commons
Pathway Commons computed the links between genes from records about chemicals. Many just mean that two genes share a chemical or a treatment in the cited papers.

MOCS1 has its state changed by CXCL8 [PMID 25435355, 28238931]; HSPA1A [PMID 25435355, 31730894].
MOCS1 is affected by 4,4'-sulfonyldiphenol [PMID 34186270]; Bisphenol B [PMID 34186270]; CGP 52608 [PMID 28238834]; acrolein [PMID 32699268]; aflatoxin B1 [PMID 27153756]; alpha-pinene [PMID 32699268]; benzo[a]pyrene [PMID 25435355, 27901495, 32234424]; bisphenol A [PMID 20678512, 31601247, 34186270]; bisphenol F [PMID 34186270]; cadmium atom [PMID 23369406]; copper(II) sulfate [PMID 19549813]; cyclosporin A [PMID 20106945]; fonofos [PMID 22847954]; fulvestrant [PMID 31601247]; ozone [PMID 32699268]; paracetamol [PMID 29067470, 33387578]; parathion [PMID 22847954]; sodium arsenite [PMID 21925251]; terbufos [PMID 22847954]; valproic acid [PMID 23179753, 29154799]; volatile organic compound [PMID 32699268]; zoledronic acid [PMID 24714768].
MOCS1 is in a complex with RORA.